Organism: Homo sapiens

Steps:

Step 1. FIXa variant:FVIIIa does not convert FX to the active FXa
Failed reaction: it does not take place, and no products form. Normal inputs: 20 Ca2+ + factor X
Compartment: extracellular region
Defective catalyst: factor VIIIa:factor IXa variant [plasma membrane], lacking its normal serine-type endopeptidase activity (EC 3.4.21.-)
Factor IX (FIX) is a vitamin K-dependent trypsin-like serine protease zymogen in plasma, which upon activation to its active form (FIXa), binds to cofactor VIIIa (FVIIIa) on negatively charged membrane surfaces in the presence of Ca2+ to activate factor X (FX) in the intrinsic pathway of the blood clotting cascade (Davie EW et al. 1991; Ngo JC et al. 2008). FIX deficiency is associated with mild to severe bleeding in hemophilia B (HB) patients (Rallapalli PM et al. 2013). HB is caused by a wide range of mutations that can include point mutations (nonsense and missense), insertions, deletions and other complex rearrangements of the F9 gene (Rallapalli PM et al. 2013). Exons 7 and 8 encode the catalytic domain of FIX, which is responsible for the subsequent activation of FX in the coagulation cascade. Disease-causing mutations at these exons 7 and 8 produce dysfunctional FIX with impaired clotting enzyme activity (Usharani P et al. 1985: Attree O et al. 1989; Bajaj SP et al. 1990; Spitzer SG et al. 1990; Ludwig M et al. 1992; Lu Q et al. 2015). The Reactome event describes failed generation of FXa as the functional consequence of the defective serine protease activity of hemophilia B (HB)-associated FIX variants such as G363R & G363E (Lu Q et al. 2015), G357E (Miyata T et al. 1991), A436V (Usharani P et al. 1985), I443T (Hamaguchi N et al. 1991), G409V (Bajaj SP et al. 1990), D410H and S411G (Ludwig M et al. 1992).
Where:
  factor X = complex of F10(183-488), 11xCbxE-3D-F10(41-179)
  11xCbxE-3D-F10(41-179): with L-gamma-carboxyglutamic acid at 79, L-gamma-carboxyglutamic acid at 72, L-gamma-carboxyglutamic acid at 69, L-gamma-carboxyglutamic acid at 66, L-gamma-carboxyglutamic acid at 65, L-gamma-carboxyglutamic acid at 60, L-gamma-carboxyglutamic acid at 59, L-gamma-carboxyglutamic acid at 56, L-gamma-carboxyglutamic acid at 54, L-gamma-carboxyglutamic acid at 47, L-gamma-carboxyglutamic acid at 46, (2S,3R)-3-hydroxyaspartic acid at 103
  factor VIIIa:factor IXa variant = complex of factor VIIIa, FIXa variant
  factor VIIIa = complex of F8(392-759), F8(20-391), F8(1709-2351)
  FIXa variant = complex of F9(227-461) variant, 12xCbxE-3D-HC-C178-F9(47-191)
  F9(227-461) variant = any of F9(227-461) G363R, F9(227-461) G363E, F9(227-461) G357E, F9(227-461) A436V, F9(227-461) I443T, F9(227-461) G409V, F9(227-461) D410H, F9(227-461) S411I, F9(227-461) S411G, F9(227-461) V359D, F9(227-461) G357R, F9(227-461) S411T, F9(227-461) V419E
  12xCbxE-3D-HC-C178-F9(47-191): with L-gamma-carboxyglutamic acid at 86, L-gamma-carboxyglutamic acid at 82, L-gamma-carboxyglutamic acid at 79, L-gamma-carboxyglutamic acid at 76, L-gamma-carboxyglutamic acid at 73, L-gamma-carboxyglutamic acid at 72, L-gamma-carboxyglutamic acid at 67, L-gamma-carboxyglutamic acid at 66, L-gamma-carboxyglutamic acid at 63, L-gamma-carboxyglutamic acid at 61, L-gamma-carboxyglutamic acid at 54, L-gamma-carboxyglutamic acid at 53, (2S,3R)-3-hydroxyaspartic acid at 110, L-cystine (cross-link) at 178
References, PMID: 1931959, 2105717, 2303434, 23617593, 2714791, 7803238, 1907972, 1346975, 18400180, 1958666, 26023895, 3965513

Participating genes (3): F10, F8, F9

Name of the pathway: Defective F9 variant does not activate FX
Reactome R-HSA-9673202

Parent pathway: Defective factor IX causes hemophilia B

Factor IX (FIX) deficiency is associated with mild to severe bleeding in hemophilia B (HB) patients (Rallapalli PM et al. 2013). HB is caused by a wide range of mutations that can include point mutations (nonsense and missense), insertions, deletions and other complex rearrangements of the F9 gene (Rallapalli PM et al. 2013). The Reactome event describes failed generation of FXa as the functional consequence of the defective serine protease activity of hemophilia B (HB)-associated FIX variants such as G363R & G363E (Lu Q et al. 2015), G357E (Miyata T et al. 1991), A436V (Usharani P et al. 1985), I443T (Hamaguchi N et al. 1991), G409V (Bajaj SP et al. 1990), D410H and S411G (Ludwig M et al. 1992).
References, PMID: 2105717, 2303434, 23617593, 1907972, 1346975, 1958666, 26023895, 3965513